Organism: Homo sapiens

Receptors in cell-cell communication lists:
- TNFRSF 17/13b: listed by Kirouac 2010

Ligand: tumor necrosis factor (ligand) superfamily, member 13b (TNFSF13B /BAFF)